# MMP9
Type: protein
Organism: Homo sapiens
Identifier: P14780
Protein name: Matrix metalloproteinase-9

Targets:
MMP9 up-regulates Cellular_extravasation (phenotype) (indirect). PMID 38339310
MMP9 up-regulates ECM_disassembly (phenotype) (indirect). PMID 17318226
MMP9 down-regulates ECM (stimulus) (indirect). PMID 17318226
MMP9 up-regulates TGFB1 by cleavage. PMID 10652271
MMP9 destabilizes A2M by cleavage at Gly702, Arg719. PMID 9344465
MMP9 destabilizes HAPLN1 by cleavage at His31. PMID 7694569
MMP9 destabilizes PZP by cleavage at Leu778. PMID 9344465